L-lysine biosynthesis via DAP pathway in Pasteurella multocida (strain Pm70)

Class: Amino-acid biosynthesis

Sub-pathway: (S)-tetrahydrodipicolinate from L-aspartate
Step 3 of 4: 4-hydroxy-tetrahydrodipicolinate synthase, gene dapA (PM1051), UniProt Q9CLZ7, EC 4.3.3.7
  L-aspartate 4-semialdehyde + pyruvate = (2S,4S)-4-hydroxy-2,3,4,5-tetrahydrodipicolinate + H2O + H(+) [RHEA:34171]
  Location: Cytoplasm
  Evidence for the pathway: by sequence model
Step 4 of 4: 4-hydroxy-tetrahydrodipicolinate reductase, gene dapB (PM0726), UniProt P57867, EC 1.17.1.8
  (S)-2,3,4,5-tetrahydrodipicolinate + NAD(+) + H2O = (2S,4S)-4-hydroxy-2,3,4,5-tetrahydrodipicolinate + NADH + H(+) [RHEA:35323]
  (S)-2,3,4,5-tetrahydrodipicolinate + NADP(+) + H2O = (2S,4S)-4-hydroxy-2,3,4,5-tetrahydrodipicolinate + NADPH + H(+) [RHEA:35331]
  Location: Cytoplasm
  Evidence for the pathway: by sequence model

Sub-pathway: LL-2,6-diaminopimelate from (S)-tetrahydrodipicolinate (succinylase route)
Step 1 of 3: 2,3,4,5-tetrahydropyridine-2,6-dicarboxylate N-succinyltransferase, gene dapD (PM0658), UniProt Q9CMZ2, EC 2.3.1.117
  (S)-2,3,4,5-tetrahydrodipicolinate + succinyl-CoA + H2O = (S)-2-succinylamino-6-oxoheptanedioate + CoA [RHEA:17325]
  Location: Cytoplasm
  Evidence for the pathway: by sequence model
Step 3 of 3: Succinyl-diaminopimelate desuccinylase, gene dapE (PM1022), UniProt Q9CM22, EC 3.5.1.18
  N-succinyl-(2S,6S)-2,6-diaminopimelate + H2O = (2S,6S)-2,6-diaminopimelate + succinate [RHEA:22608]
  Cofactors: Zn(2+), Co(2+)
  Evidence for the pathway: by sequence model

Sub-pathway: DL-2,6-diaminopimelate from LL-2,6-diaminopimelate
Step 1 of 1: Diaminopimelate epimerase, gene dapF (PM1703), UniProt P57962, EC 5.1.1.7
  (2S,6S)-2,6-diaminopimelate = meso-2,6-diaminopimelate [RHEA:15393]
  Location: Cytoplasm
  Evidence for the pathway: by sequence model
